MNXR185477: reaction in the MetaNetX namespace

Reaction: H(+) (MNXM1) + ethionamide S-oxide (MNXM511853) + O2 (MNXM735438) + NADPH (MNXM738702) = NADP(+) (MNXM5) + (2-ethylpyridin-4-yl)(imino)methanesulfinate (MNXM818460) + H2O (WATER)
Mass and charge balanced.
Compounds:
- H(+) (MNXM1; mnx:PROTON), H, charge 1, SMILES [H+]
- ethionamide S-oxide (MNXM511853; chebi:87805), C8H10N2OS, charge 0, SMILES CCC1=CC(C(N)=S=O)=CC=N1
- O2 (MNXM735438; chebi:15379), O2, charge 0, SMILES O=O
- NADPH (MNXM738702; chebi:57783), C21H26N7O17P3, charge -4, SMILES NC(=O)C1=CN([C@@H]2O[C@H](COP(=O)([O-])OP(=O)([O-])OC[C@H]3O[C@@H](N4C=NC5=C4N=CN=C5N)[C@H](OP(=O)([O-])[O-])[C@@H]3O)[C@@H](O)[C@H]2O)C=CC1
- NADP(+) (MNXM5; chebi:58349), C21H25N7O17P3, charge -3, SMILES NC(=O)C1=CC=C[N+]([C@@H]2O[C@H](COP(=O)([O-])OP(=O)([O-])OC[C@H]3O[C@@H](N4C=NC5=C4N=CN=C5N)[C@H](OP(=O)([O-])[O-])[C@@H]3O)[C@@H](O)[C@H]2O)=C1
- (2-ethylpyridin-4-yl)(imino)methanesulfinate (MNXM818460; metacycM:CPD-19990), C8H10N2O2S, charge 0, SMILES CCC1=CC(C(=N)S(=O)O)=CC=N1
- H2O (WATER; mnx:WATER), H2O, charge 0, SMILES [H]O[H]
EC numbers: 1.14.13

The same reaction in each source database:
- MetaCyc RXN-18712: ethionamide S-oxide + NADPH + dioxygen + H+ => (2-ethylpyridin-4-yl)(imino)methanesulfinate + NADP+ + H2O
- ModelSEED rxn44000: NADPH + O2 + H+ + 1-(2-ethylpyridin-4-yl)-1-(oxo-?4-sulfanylidene)methanamine = H2O + NADP + (2-ethylpyridin-4-yl)(imino)methanesulfinate
